Pathway figure: Protein–protein interaction network of two-component systems (TCS) signaling pathway in Arabidopsis
Paper: The Interaction Network and Signaling Specificity of Two-Component System in Arabidopsis. Ruxue Huo, et al. Int J Mol Sci. 2020 Jul;21(14):4898. PMC7402358, Figure 7
Automatic matches of the figure's words to Homo sapiens gene names (unchecked): CSNK2A1, CSNK2A2, CSNK2B, PC

Caption: Protein–protein interaction network of two-component systems (TCS) signaling pathway in Arabidopsis. Interactions confirmed both in in vitro and in vivo are indicated by a line, while interactions found only in the Y2H analysis are indicated by dashed lines. Shaded oval shapes represent proteins not studied.
